Regulated entity: ACACA
Type: protein
Organism: Homo sapiens
Identifier: Q13085
Protein name: Acetyl-CoA carboxylase 1

Curated causal relations that act on it:
MID1IP1 (Mid1-interacting protein 1) up-regulates the activity of ACACA by binding.
  Evidence (PMID 20952656; Cricetulus griseus, CHO-K1 cell): Recently, we reported the discovery that MIG12, a 183 amino acid protein, binds to ACC1 and ACC2, which induces polymerization and subsequently increases the enzymatic activity of the protein

citrate(3-) (small molecule) up-regulates the activity of ACACA by binding.
  Evidence (PMID 6138356; Homo sapiens): Citrate, an allosteric activator of acetyl-CoA carboxylase, induces polymerization of an inactive protomeric form of the enzyme into an active filamentous form composed of 10-20 protomers.

PPP4C (Serine/threonine-protein phosphatase 4 catalytic subunit) up-regulates the activity of ACACA by dephosphorylation at Ser80 (LHIRSSMsGLHLVKQ).
  Evidence (PMID 25050742; Homo sapiens, Hep-G2 cell): PP4 was also found to directly interact with pACC1‑Ser79 in human HepG2 cells. In conclusion, the present study showed that PP4 may be a novel regulator in hepatic lipogenesis through dephosphorylating ACC1 on serine 79, suggesting that PP4 may be a promising therapeutic target in lipid metabolism disorders.

MLXIPL (Carbohydrate-responsive element-binding protein) increases the expression of ACACA by transcriptional regulation.
  Evidence (PMID 15496471; Mus musculus, liver): The present study provides evidence for a direct and dominant role of ChREBP in the glucose regulation of two key liver lipogenic enzymes, acetyl-CoA carboxylase (ACC) and fatty acid synthase (FAS)

SREBF1 (Sterol regulatory element-binding protein 1) increases the expression of ACACA by transcriptional regulation (indirect).
  Evidence (PMID 11994399; Homo sapiens): SREBP-1c–responsive genes include those for ATP citrate lyase (which produces acetyl-CoA) and acetyl-CoA carboxylase and fatty acid synthase (which together produce palmitate [C16:0]).

BRCA1 (Breast cancer type 1 susceptibility protein) down-regulates the activity of ACACA by binding; target modified by phosphorylation: ser1263.
  Evidence (PMID 16698035; in vitro): ACCA binds BRCA1 when phosphorylated onSer1263, thus supporting a model in which controlof lipid synthesis would be mediated at least in part,viaphosphorylation of the Ser1263.

TRIB3 (Tribbles homolog 3) destabilizes ACACA by binding.
  Evidence (PMID 16794074; Homo sapiens, HEK-293 cell): TRB3 appears to inhibit ACC activity by functioning as an adaptor for COP1. Taken together, these results suggest that TRB3 may promote loss of fat by mediating the COP1-dependent ubiquitination and inactivation of ACC. Taking these results together, we propose that TRB3 may protect against diet-induced obesity by stimulating fatty acid oxidation in adipose during fasting through the COP1-mediated ubiquitination and degradation of ACC (Fig. 4D).

AMPK (complex: PRKAB2, PRKAG1, PRKAA2, PRKAA1, PRKAG3, PRKAG2, PRKAB1) down-regulates ACACA by phosphorylation at Ser80 (LHIRSSMsGLHLVKQ).
  Evidence (PMID 12015362; Homo sapiens, muscle, skeletal muscle): Significant negative linear correlations between phospho-acc and acc activity were observed in all models (p < 0.01). The decline in acc activity was related to the decrease in pcr and the rise in amp. A relationship between phospho-ampk (threonine 172) and activity of ampk immunoprecipitated with anti-alpha(2) subunit antibody preparation was also observed.

AMPK (complex: PRKAB2, PRKAG1, PRKAA2, PRKAA1, PRKAG3, PRKAG2, PRKAB1) down-regulates the activity of ACACA by phosphorylation at Ser80 (LHIRSSMsGLHLVKQ).
  Evidence (PMID 29899443; Homo sapiens): Human ACC1 is inactivated by phosphorylation at Ser80, Ser1201 and Ser1216 by AMP-activated protein kinase (AMPK)

PRKAA1 (5'-AMP-activated protein kinase catalytic subunit alpha-1) down-regulates the activity of ACACA by phosphorylation at Ser1201 (IPTLNRMsFSSNLNH).
  Evidence (PMID 7907095; Rattus norvegicus): We have isolated and purified from rat livers a novel kinase that phosphorylates and inactivates the carboxylase Ser1200 isphosphorylated by both CAMP-dependent protein kinase and AMP-activated protein kinase

PRKAA2 (5'-AMP-activated protein kinase catalytic subunit alpha-2) down-regulates ACACA by phosphorylation at Ser80 (LHIRSSMsGLHLVKQ); acting in AMPK.
  Evidence (PMID 12015362; Homo sapiens, muscle, skeletal muscle): Significant negative linear correlations between phospho-acc and acc activity were observed in all models (p < 0.01). The decline in acc activity was related to the decrease in pcr and the rise in amp. A relationship between phospho-ampk (threonine 172) and activity of ampk immunoprecipitated with anti-alpha(2) subunit antibody preparation was also observed.

PRKACA (cAMP-dependent protein kinase catalytic subunit alpha) down-regulates the activity of ACACA by phosphorylation at Ser1201 (IPTLNRMsFSSNLNH).
  Evidence (PMID 2900138; in vitro): TC1 = Ser-2Ser(P)-Met-3Ser(P)-Gly-Leu; TC2 = Arg-Met-1Ser(P)-Phe- Cyclic-AMP-dependent protein kinase phosphorylates sites 1 and 2 exclusively, whereas the AMP-activated protein kinase phosphorylates sites 1 and 3, plus at least one other minor site.[…]The results suggest that phosphorylation of site 3 is primarily responsible for the large decrease in Vmax produced by the AMP-activated protein kinase, while phosphorylation of site 1 may be primarily responsible for the increase in A0.5 for citrate and more modest depression of Vmax produced by cyclic-AMP-dependent protein kinase and ACK2

COP1 (E3 ubiquitin-protein ligase COP1) destabilizes ACACA by ubiquitination.
  Evidence (PMID 16794074; Homo sapiens, HEK-293 cell): TRB3 appears to inhibit ACC activity by functioning as an adaptor for COP1. Taken together, these results suggest that TRB3 may promote loss of fat by mediating the COP1-dependent ubiquitination and inactivation of ACC. Taking these results together, we propose that TRB3 may protect against diet-induced obesity by stimulating fatty acid oxidation in adipose during fasting through the COP1-mediated ubiquitination and degradation of ACC (Fig. 4D).

CSNK2A1 (Casein kinase II subunit alpha) acts, with unknown effect, on ACACA by phosphorylation at Ser29 (GSVSEDNsEDEISNL).
  Evidence (PMID 2900140; in vitro): These results show that casein kinase-2 phosphorylates site 6 exclusively

CSNK2A2 (Casein kinase II subunit alpha') acts, with unknown effect, on ACACA by phosphorylation at Ser29 (GSVSEDNsEDEISNL).
  Evidence (PMID 2900140; in vitro): Phosphorylation at site 6 by casein kinase-2 is in good agreement with previous studies on the specificity of this kinase, which is known to phosphorylate serine residues followed by an acidic cluster